Ligand: PRN1371
Type: synthetic organic

Targets:
fibroblast growth factor receptor 1 [FGFR1] (inhibitor, inhibition; pIC50 8.8; human; PMID 28665128)
fibroblast growth factor receptor 1 [FGFR1] (inhibitor, inhibition; pIC50 9.2; human; PMID 28665128)
fibroblast growth factor receptor 2 [FGFR2] (inhibitor, inhibition; pIC50 8.9; human; PMID 28665128)
fibroblast growth factor receptor 3 [FGFR3] (inhibitor, inhibition; pIC50 8.4; human; PMID 28665128)
fibroblast growth factor receptor 4 [FGFR4] (inhibitor, inhibition; pIC50 7.7; human; PMID 28665128)